LATERAL_ROOT_APICAL_MERISTEM
Arabidopsis thaliana, PlantGSEA

PO:0006020 lateral root apical meristem

Authors: TAIR workers
Collection: PO

Genes (16):
- HTA6 (histone H2A 6)
- CLE16 (CLAVATA3/ESR-RELATED 16)
- HTA8 (histone H2A 8)
- PCN (Transducin family protein / WD-40 repeat family protein)
- SPT16 (global transcription factor C)
- PLP3a (thioredoxin domain PLP3A-like protein)
- CML23 (calmodulin like 23)
- HMG (high mobility group)
- HTA13 (histone H2A 13)
- UGE2 (UDP-D-glucose/UDP-D-galactose 4-epimerase 2)
- GAMMA-H2AX (gamma histone )
- UGE1 (UDP-D-glucose/UDP-D-galactose 4-epimerase 1)
- CYP79B3 (cytochrome P450, family 79, subfamily B, polypeptide 3)
- RHA2B (RING-H2 finger protein 2B)
- HTA2 (histone H2A 2)
- CYP79B2 (cytochrome P450, family 79, subfamily B, polypeptide 2)
